DSE3 (SGD:S000005790)
Organism: Saccharomyces cerevisiae S288C
Type: Gene Ontology causal activity model

Annotated activities:
- DSE3 has no recorded biological process [GO_REF:0000015]
- DSE3 has scaffold protein binding; input SPA2 [PMID 41527849]
Other statements:
- DSE3 (located in cellular bud neck) [PMID 22842922]
- DSE3 (located in cytoplasm) [PMID 22842922]
- DSE3 (located in nucleus) [PMID 22842922]